Nanoparticle-mediated activation of receptor signaling
Organism: Homo sapiens. WikiPathways WP2643.
Classified as: signaling pathway; nanomaterial response pathway

Nanoparticle-mediated activation of receptor signaling. Several NP formulations were shown to interact with cellular receptors such as the EGFR and integrins, inducing cellular phenotypes such as proliferation, apoptosis, differentiation, and migration. In lung epithelial cells, NPs interact with both EGFR and integrins, leading to cell proliferation via activation of PI3K and AKT. NPs were shown to activate the EGFR, leading in parallel to apoptosis and proliferation, and oncogenic Ras mutations might influence these effects. Interestingly, while integrin-mediated activation of ERK was instrumental for proliferation, apoptosis was mediated via activation of JNK. In addition, NPs (PM2.5) are able to bind the EGFR to activate the MAPK signaling cascade. Activation of ERK leads to the expression and secretion of the epidermal growth factor amphiregulin, thus forming an autocrine loop, which might be instrumental for sustained inflammatory responses. Nanoparticles are depicted as red circles.


Proteins on this pathway have targeted assays available via the CPTAC Assay Portal.

Steps of the pathway (the order is not curated; it follows the arrows of the diagram):
1. nucleus -> ROS
2. ROS -> MAP2K1
3. ROS -> MAPK11
4. ROS -> JNK1 (MAPK8)
5. ROS -> [Apoptosis]
6. HRAS -> RAF (RAF1)
7. RAF (RAF1) -> MAP2K1
8. Paxillin (PXN) -> Src
9. Src -> FAK (PTK2)
10. FAK (PTK2) -> Sos (SOS1)
11. FAK (PTK2) -> PI3K (PIK3CD)
12. FAK (PTK2) -> MAPK1
13. Sos (SOS1) -> KRAS
14. PI3K (PIK3CD) -> AKT (AKT3)
15. AKT (AKT3) -> [Proliferation]
16. MAPK1 -> [Apoptosis]
17. MAPK1 -> [Inflammation]
18. MAPK1 -> [Proliferation]
19. [Inflammation] is linked to Amphiregulin (AREG)
20. Amphiregulin (AREG) -> EGFR
21. ROS -> ROS
22. MAP2K2 -> MAPK1
23. JNK3 (MAPK10) -> [Apoptosis]
24. MAPK14 -> [Apoptosis]
25. Fibronectin (FN1) -> (α (ITGA1), β (ITGB1))
26. (α (ITGA1), β (ITGB1)) -> Fibronectin (FN1)
27. (α (ITGA1), β (ITGB1)) -> Collagen (COL1A1)
28. (α (ITGA1), β (ITGB1)) -> PI3K (PIK3CD)
29. (α (ITGA1), β (ITGB1)) -> ([Migration], [Angiogenesis], [Differentiation])
30. Collagen (COL1A1) -> (α (ITGA1), β (ITGB1))

Also drawn, without a connecting line: Talin (TLN1); Grb (GRB2); NRAS; MAPK12; JNK2 (MAPK9); MAPK13

Gene products (28): FN1, AREG, COL1A1, ITGA1, HRAS, EGFR, NRAS, KRAS, RAF1, MAP2K1, MAP2K2, MAPK1, MAPK8, MAPK9, MAPK10, MAPK12, MAPK13, MAPK14, MAPK11, ITGB1, TLN1, PXN, SRC, PTK2, SOS1, GRB2, PIK3CD, AKT3

Small molecules: ROS

Linked pathways: Apoptosis; Proliferation; Inflammation; Migration; Angiogenesis; Differentiation
Diagram labels: Integrin; Endocytosis of NP; NP-induced extracellular ROS production; Receptor-mediated NP uptake; Autocrine loop
References:
- Rauch J et al. (2013) Big signals from small particles: regulation of cell signaling pathways by nanoparticles. Chem Rev. PMID 23428231